MNXR190820: CMP transport via diffusion (extracellular to periplasm)

Reaction: CMP (MNXM1103302) [side 1] = CMP (MNXM1103302) [side 2]
Mass and charge balanced. Transport between compartments.

The same reaction in each source database:
- BiGG CMPtex (CMP transport via diffusion (extracellular to periplasm)): CMP C9H12N3O8P [periplasm] = CMP C9H12N3O8P [extracellular]
- BiGG CMPth (CMP transport via diffusion, chloroplast): CMP C9H12N3O8P [chloroplast] = CMP C9H12N3O8P [cytosol]
- BiGG CMPtm (CMP transport, mitochondria): CMP C9H12N3O8P [mitochondrion] = CMP C9H12N3O8P [cytosol]
- BiGG CMPtn (CMP transport, diffusion, nucleus): CMP C9H12N3O8P [nucleus] = CMP C9H12N3O8P [cytosol]
- BiGG EX_cmp_e (CMP exchange): CMP C9H12N3O8P [model boundary] = CMP C9H12N3O8P [extracellular]
- BiGG HMR_7720 (HMR 7720): CMP C9H12N3O8P [lysosome] = CMP C9H12N3O8P [cytosol]
- BiGG r0886 (Postulated Transport Reaction): CMP C9H12N3O8P [endoplasmic reticulum] = CMP C9H12N3O8P [cytosol]
- ModelSEED rxn08236 (CMP transport via diffusion (extracellular to periplasm); CMP transport via diffusion; CMP transport, diffusion; CMPtex; Transport of CMP): CMP [inside] = CMP [outside]
- ModelSEED rxn09776 (Transport of CMP, mitochondrial; CMP transport via diffusion; CMP transport, diffusion; Transport of CMP; U121): CMP [inside] = CMP [outside]
- ModelSEED rxn29324 (TRANS-RXNAVI-26378.ce.brachyexp.CMP_CMP; CMP transport via diffusion; CMP transport, diffusion; Transport of CMP): CMP [outside] = CMP [inside]
- ModelSEED rxn32402 (CMP transport via diffusion; CMP transport, diffusion; TR_met427_c_r; Transport of CMP): CMP [inside] = CMP [outside]
- ModelSEED rxn34359 (CMP transport via diffusion, chloroplast; CMP transport via diffusion; CMP transport, diffusion; R_CMPth; Transport of CMP): CMP [inside] = CMP [outside]
- VMH HMR_0717: CMP [cytosol] => CMP [Golgi]
- VMH HMR_7720: CMP [cytosol] => CMP [lysosome]
- VMH r0886: CMP [cytosol] => CMP [endoplasmic reticulum]
